Organism: Bacillus licheniformis

Member: Gluconokinase, gene gntK, UniProt P46834, EC 2.7.1.12
  D-gluconate + ATP = 6-phospho-D-gluconate + ADP + H(+) [RHEA:19433]
  Regulation: Catabolite repression by gluconate.
Member: Gluconate permease, gene gntP, UniProt P46832
  Location: Cell membrane; Multi-pass membrane protein

Pathway: D-gluconate degradation (carbohydrate acid metabolism) in Bacillus licheniformis.
